Candidate Homo sapiens genes, from OCR of the figure and alias matching: DNAH9, NAMPT, CAMK4, EDIL3, SERPINE2, CTCF, RAD21, GABRB2, NTRK1, CARTPT, PENK, GABRA1, EGR1, NEUROD1, PAWR, CDK5, VSTM2A, DAB1, TRPV1, SH3GLB1, CCNI, CDK5R2

Caption: This figure highlights genes (pink bold nodes) enriched for neuroinflammation signaling pathway (Bdnf, Gabra1, Gabra2, Tgfb1 and Tgfbr1), dopamine receptor signaling (Drd2 and Th), and corticotrophin releasing hormone pathway (Bdnf and Campk4). This figure shows as main nodes the Bdnf and Adcyap1 (PACAP) genes involved in neurogenesis and mediators of neuroendocrine stress responses, respectively. Indirect relationships of Bdfn are indicated for Campk4, Th and Drd2. Adcyap1 shows indirect association with Gabra1 on Gabra2 genes. Direct (bold arrow) and indirect (dashed arrow) relationships are displayed. IPA functional categories are shown in node key.
Paper: The influence of adolescent nicotine exposure on ethanol intake and brain gene expression. Constanza P. Silva, et al. PLoS One. 2018;13(6):e0198935. PMC6005571, F10
Pathway figure: Neurogenesis and mediators of neuroendocrine stress responses
